4,6-dihydroxy-2-(hydroxymethyl)-3-methylbenzoate (cpd39295) in ModelSEED biochemistry

formula C9H9O5, charge -1; SMILES Cc1c(O)cc(O)c(C(=O)[O-])c1CO; InChIKey FNQLRCIVBGMHTI-UHFFFAOYSA-M

ChEBI 167385

Formed in:
- O2 + 5-methylorsellinate + reduced [NADPH--hemoprotein reductase] <=> H2O + H+ + 4,6-dihydroxy-2-(hydroxymethyl)-3-methylbenzoate + oxidized [NADPH--hemoprotein reductase] (rxn56138)
Consumed in:
- H+ + 4,6-dihydroxy-2-(hydroxymethyl)-3-methylbenzoate <=> H2O + 5,7-dihydroxy-4-methylphthalide (rxn56139)